Regulog: ydaO-yuaA - Bacillales
Species: Bacillales
Database: RegPrecise 3
Biological process: Cell wall metabolism; Osmotic stress response
Regulator family: RF00379
Regulator type: RNA regulatory element
Genomes: Oceanobacillus iheyensis HTE831 (3 genes); Bacillus subtilis subsp. subtilis str. 168 (3 genes); Bacillus cereus ATCC 14579 (5 genes); Geobacillus kaustophilus HTA426 (6 genes); Bacillus halodurans C-125 (2 genes); Bacillus licheniformis DSM 13 (2 genes); Bacillus pumilus SAFR-032 (2 genes); Paenibacillus sp. JDR-2 (11 genes); Bacillus amyloliquefaciens FZB42 (1 genes)

Regulated gene orthologs, most conserved first:
- ydaO (Putative metabolite transporter, COG0531): 7 of 9 genomes (BSU04320, BC1807, GK0213, BLi00519, BPUM_0406, Pjdr2_0318, RBAM_004540)
- ktrA (Potassium uptake protein, integral membrane component, KtrA): 4 of 9 genomes (OB1662, BSU31090, BH0597, Pjdr2_4813)
- ktrB (Potassium uptake protein, integral membrane component, KtrB): 4 of 9 genomes (OB1663, BSU31100, BH0598, Pjdr2_4814)
- kdpA (Potassium-transporting ATPase A chain (EC 3.6.3.12) (TC 3.A.3.7.1)): 3 of 9 genomes (BC0753, GK3248, Pjdr2_5990)
- kdpB (Potassium-transporting ATPase B chain (EC 3.6.3.12) (TC 3.A.3.7.1)): 3 of 9 genomes (BC0754, GK3247, Pjdr2_5991)
- kdpC (Potassium-transporting ATPase C chain (EC 3.6.3.12) (TC 3.A.3.7.1)): 3 of 9 genomes (BC0755, GK3246, Pjdr2_5992)
- kdpD (Osmosensitive K+ channel histidine kinase KdpD (EC 2.7.3.-)): 3 of 9 genomes (BC0756, GK3245, Pjdr2_5993)
- COG1301 (Sodium:dicarboxylate symporter family protein, COG1301): 2 of 9 genomes (BLi00536, BPUM_0421)
- COG0791 (Cell wall-associated hydrolase, COG0791): 1 of 9 genomes (Pjdr2_0116)
- kamA (Lysine 2,3-aminomutase (EC 5.4.3.2)): 1 of 9 genomes (Pjdr2_5396)
